Biosynthesis of DPAn-3-derived 13-series resolvins

Organism: Homo sapiens
Source: Reactome R-HSA-9026403; GO: long-chain fatty acid biosynthetic process (GO:0042759)

Part of: Biosynthesis of DPAn-3 SPMs

Neutrophils adherence to the vascular endothelium is a critical and early event in the innate immune response to injury or invading pathogens (Sadik et al. 2011). Studies of the lipid fraction from neutrophil-endothelial cell cultures resulted in the discovery of four novel specialised proresolving mediators (SPMs) (Dalli et al. 2015). Results from LC/MS-MS metabololipidomics using a chemically-synthesised precursor (13(R)-hydroxy-DPAn-3) identified four mediators generated from this precursor.
The polyunsaturated fatty acid (PUFA) ω-3 cis-7,10,13,16,19-docosapentaenoic acid (DPAn-3) is an intermediate in the biosynthesis of docosahexaenoic acid (DHA) from eicosapentaenoic acid (EPA) and is also a precursor for the production of novel bioactive mediators. DPAn-3 can form this precursor when acted upon by cyclooxygenase 2 (COX2). Thus these novel 13-series resolvins (RvT1-4) originate from DPAn-3 (Primdahl et al. 2016). In E. coli-infected mice, RvTs accelerated resolution of inflammation and increased survival. RvTs also regulated human and mouse phagocyte responses, stimulating bacterial phagocytosis and regulating inflammasome components (Dalli et al. 2015). The biosynthetic routes of these RvTs are described here. RvT formation requires neutrophil-endothelial cell interaction and is thought to proceed via a two-step process; COX2 hydroxylates DPAn-3 to 13(R)-DPAn-3 which trafficks to adjacent neutrophils where it is lipoxygenated by 5-lipoxygenase to RvT1-4 (Vik et al. 2017).
Evidence (PubMed): 27704804, 21839682, 26236990, 28408222

Steps in order:

Reaction 1: 13(R)-HDPAn-3 translocates from endothelial cell to neutrophil
13(R)-hydroxy-docosapentaenoic acid (13(R)-DPAn-3) translocates from endothelial cells to adhered neutrophils, where it can be oxidised further (Dalli et al. 2015, Primdahl et al. 2016).
Inputs: 13(R)-HDPAn-3
Outputs: 13(R)-HDPAn-3
Takes place in: cytosol
Where:
  13(R)-HDPAn-3 = (7Z,10Z,13R,14E,16Z,19Z)-13-hydroxydocosapentaenoate
Evidence (PubMed): 27704804, 26236990
Follows, from another pathway: PTGS2 dimer oxidises DPAn-3 to 13(R)-HDPAn-3 (in Biosynthesis of DPAn-3 SPMs)
Next: step 2

Reaction 2: ALOX5 oxidises 13(R)-HDPAn-3 to RvT1-4
In neutrophils, 5-lipoxygenase (ALOX5) oxidises 13(R)-hydroxy-docosapentaenoic acid (13(R)-DPAn-3) to the 13(R)-resolvins RvT1-4 (7,13,20-trihydroxy-docosapentaenoic acid, 7,12,13-trihydroxy-docosapentaenoic acid, 7,8,13-trihydroxy-docosapentaenoic acid and 7,13-dihydroxy-docosapentaenoic acid respectively) (Dalli et al. 2015, Primdahl et al. 2016). They were all shown to posses anti-inflammatory and proresolving activities (Dalli et al. 2015). Recently, RvTs have been shown to mediate the proresolving actions of several statins in mice with inflammatory arthritis (Walker et al. 2017).
Inputs: O2 + 13(R)-HDPAn-3
Outputs: RvT1-4
Takes place in: cytosol
Catalyst: ALOX5(1-674), oxidoreductase activity, acting on single donors with incorporation of molecular oxygen (EC 1.13)
Where:
  RvT1-4 = any of RvT1, RvT2, RvT3, RvT4
  RvT1 = resolvin T1(1-)
  RvT2 = resolvin T2(1-)
  RvT3 = resolvin T3(1-)
  RvT4 = resolvin T4(1-)
Evidence (PubMed): 27704804, 26236990, 28465323
Next: step 3

Reaction 3: RvT1-4 translocate from cytosol to extracellular region
To produce their pro-resolving effects, 13(R)-resolvins RvT1-4 are released into the exudate of local inflammation sites (Dalli et al. 2015, Walker et al. 2017). The mechanism of translocation is unknown.
Inputs: RvT1-4 [cytosol]
Outputs: RvT1-4 [extracellular region]
Evidence (PubMed): 26236990, 28465323

Participating genes (1): ALOX5